Automatic matches of the figure's words to Homo sapiens gene names (unchecked): MST1, MDM2, LATS1, LATS2, YAP1, TF
Automatic matches of the figure's words to Mus musculus gene names (unchecked): Mst1, Mdm2, Lats1, Lats2, Yap1

Caption: YAP1/Hippo and wild-type p53 pathways coordinately maintain genomic stability in response to stress. Genomic stresses such as oncogene expression, mitotic stress and cytokinesis failure trigger a crosstalk between Hippo and p53 pathways leading to mainly p53-dependent cellular growth arrest, senescence or apoptotic transcriptional programs to preserve genomic integrity. Upstream Hippo pathway components, MST1/2 and LATS1/2, modulate p53 activity through co-operation with intermediary factors such as ASPP1 (; ) and RASSF1A () to inhibit MDM2 E3 ligase that targets p53 for proteasomal degradation. Solid lines represent direct interaction and dotted line represents transcriptional upregulation. TF represents the diverse array of transcription factors such as TEAD that the Hippo pathway effector, YAP1, associates with for spatio-temporal control of cell fate under genomic stress.
Paper: Reciprocal Crosstalk Between YAP1/Hippo Pathway and the p53 Family Proteins: Mechanisms and Outcomes in Cancer. Nitin Raj, et al. Front Cell Dev Biol. 2019;7:159. PMC6695833, F1
Pathway figure: YAP1/Hippo and wild-type p53 pathways coordinately maintain genomic stability in response to stress
